Organism: Streptomyces avermitilis (strain ATCC 31267 / DSM 46492 / JCM 5070 / NBRC 14893 / NCIMB 12804 / NRRL 8165 / MA-4680)

Sub-pathway: (S)-malate from fumarate
Step 1 of 1: Fumarate hydratase class II, gene fumC (SAV_3221), UniProt Q82ID7, EC 4.2.1.2
  (S)-malate = fumarate + H2O [RHEA:12460]
  Location: Cytoplasm
  Function: Involved in the TCA cycle. Catalyzes the stereospecific interconversion of fumarate to L-malate.
  Evidence for the pathway: by sequence model

Pathway: tricarboxylic acid cycle (carbohydrate metabolism) in Streptomyces avermitilis (strain ATCC 31267 / DSM 46492 / JCM 5070 / NBRC 14893 / NCIMB 12804 / NRRL 8165 / MA-4680).
